Pyruvate fermentation to lactate in Salinibacter ruber (strain DSM 13855 / M31)

Class: Fermentation

Sub-pathway: (S)-lactate from pyruvate
Step 1 of 1: L-lactate dehydrogenase, gene ldh (SRU_0681), UniProt Q2S4R2, EC 1.1.1.27
  (S)-lactate + NAD(+) = pyruvate + NADH + H(+) [RHEA:23444]
  Regulation: Allosterically activated by fructose 1,6-bisphosphate (FBP).
  Location: Cytoplasm
  Evidence for the pathway: by sequence model
